EC 6.2.1.57: long-chain fatty acid adenylase/transferase FadD23 (BRENDA)
MetaCyc pathways: mycobacterial sulfolipid biosynthesis

Park, I.K.; Hsu, A.P.; Tettelin, H.; Shallom, S.J.; Drake, S.K.; Ding, L.; Wu, U.I.; Adamo, N.; Prevots, D.R.; Olivier, K.N.; Holland, S.M.; Sampaio, E.P.; Zelazny, A.M. Clonal diversification and changes in lipid traits and colony morphology in Mycobacterium abscessus clinical isolates (2015), J. Clin. Microbiol., 53, 3438-3447 .
Organisms: Mycobacteroides abscessus
Function: metabolism (the enzyme is involved in activation of fatty acids for synthesis of complex lipids like glycopeptidolipid)
Names used: FAAL; fadD23; fatty acyl-AMP ligase

Lynett, J.; Stokes, R.W. Selection of transposon mutants of Mycobacterium tuberculosis with increased macrophage infectivity identifies fadD23 to be involved in sulfolipid production and association with macrophages (2007), Microbiology, 153, 3133-3140 .
Organisms: Mycobacterium tuberculosis, Mycobacterium tuberculosis H37Rv
Function: malfunction (enzyme gene disruption leads to deficiency in the production of cell wall sulfolipids) [Mycobacterium tuberculosis]
Names used: fadD23 [Mycobacterium tuberculosis]; fatty-acyl AMP ligase [Mycobacterium tuberculosis]; Rv3826 [Mycobacterium tuberculosis]

Gokhale, R.; Saxena, P.; Chopra, T.; Mohanty, D. Versatile polyketide enzymatic machinery for the biosynthesis of complex mycobacterial lipids (2007), Nat. Prod. Rep., 24, 267-277 .
Organisms: Mycobacterium tuberculosis
Names used: FAAL; fadD23; fatty acyl-AMP ligase